# staphopain
EC 3.4.22.48
Class: Hydrolases > Acting on peptide bonds (peptidases) > Cysteine endopeptidases
Also called: staphylopain

## Reaction
* Broad endopeptidase action on proteins including elastin, but rather limited hydrolysis of small-molecule substrates. Assays are conveniently made with hemoglobin, casein or Z-Phe-Arg-NHMec as substrate

## Comment
* Known from species of Staphylococcus. Type example of peptidase family C47.

## Orthologs
* staphopain A (sspB2, sspP, K08258)

## History
* EC 3.4.22.48 created 2003

## References
* Hofmann B et al. Crystal structure of a thiol proteinase from Staphylococcus aureus V8 in the E-64 inhibitor complex. Acta Crystallogr Sect A (Suppl) 49:102 (1993)
* Potempa J et al. Staphylopain. In: Barrett AJ, Rawlings ND, Woessner JF (eds). Handbook of Proteolytic Enzymes. London: Handbook of Proteolytic Enzymes; 1998. p. 669-671.
* Dubin G et al. Molecular cloning and biochemical characterisation of proteases from Staphylococcus epidermidis. Biol Chem 382:1575-82 (2001) PMID:11767947
